Regulog: ArgR - Corynebacteriaceae
Species: Corynebacteriaceae
Database: RegPrecise 3
Biological process: Arginine biosynthesis
Effector: Arginine
Regulator family: ArgR
Regulator type: Transcription factor
Regulation mode: repressor
Genomes: Corynebacterium efficiens YS-314 (11 genes); Corynebacterium glutamicum ATCC 13032 (11 genes); Corynebacterium diphtheriae NCTC 13129 (8 genes); Corynebacterium jeikeium K411 (8 genes); Corynebacterium urealyticum DSM 7109 (8 genes); Corynebacterium aurimucosum ATCC 700975 (8 genes); Corynebacterium amycolatum SK46 (8 genes); Corynebacterium kroppenstedtii DSM 44385 (8 genes)
Most common sites: TGAATAATTTGCA, TGCATATAATGCA, TGAATAAACTACA, TGCATAAACCTCA, TGAATAGTTTGCA, TGCATAGTATGCA

Regulated gene orthologs, most conserved first:
- argC (N-acetyl-gamma-glutamyl-phosphate reductase (EC 1.2.1.38)): 8 of 8 genomes (CE1526, cg1580, DIP1167, jk0841, cur_1117, cauri_1352, CORAM0001_1681, ckrop_0836)
- argJ (Glutamate N-acetyltransferase (EC 2.3.1.35) / N-acetylglutamate synthase (EC 2.3.1.1)): 8 of 8 genomes (CE1527, cg1581, DIP1168, jk0842, cur_1116, cauri_1351, CORAM0001_1680, ckrop_0837)
- argB (Acetylglutamate kinase (EC 2.7.2.8)): 8 of 8 genomes (CE1528, cg1582, DIP1169, jk0843, cur_1115, cauri_1350, CORAM0001_1679, ckrop_0838)
- argD (Acetylornithine aminotransferase (EC 2.6.1.11)): 8 of 8 genomes (CE1529, cg1583, DIP1170, jk0844, cur_1114, cauri_1349, CORAM0001_1678, ckrop_0839)
- argF (Ornithine carbamoyltransferase (EC 2.1.3.3)): 8 of 8 genomes (CE1530, cg1584, DIP1171, jk0845, cur_1113, cauri_1348, CORAM0001_1677, ckrop_0840)
- argR (Arginine pathway regulatory protein ArgR, repressor of arg regulon): 8 of 8 genomes (CE1531, cg1585, DIP1172, jk0846, cur_1112, cauri_1347, CORAM0001_1676, ckrop_0841)
- argG (Argininosuccinate synthase (EC 6.3.4.5)): 8 of 8 genomes (CE1532, cg1586, DIP1173, jk0847, cur_1111, cauri_1346, CORAM0001_1675, ckrop_0842)
- argH (Argininosuccinate lyase (EC 4.3.2.1)): 8 of 8 genomes (CE1533, cg1588, DIP1174, jk0848, cur_1110, cauri_1345, CORAM0001_1674, ckrop_0843)
- carA (Carbamoyl-phosphate synthase small chain (EC 6.3.5.5)): 2 of 8 genomes (CE1730, cg1814)
- carB (Carbamoyl-phosphate synthase large chain (EC 6.3.5.5)): 2 of 8 genomes (CE1729, cg1813)
- pyrF (Orotidine 5'-phosphate decarboxylase (EC 4.1.1.23)): 2 of 8 genomes (CE1728, cg1812)
